Relations of Homo sapiens OR51A2 in Comparative Toxicogenomics Database, through Pathway Commons
This database curates links between chemicals and genes. Its gene-to-gene pairs are inferred by rule, often only because both genes are linked to the same chemical, so the cited papers may not show a direct effect.

OR51A2 is affected by (+)-catechin [PMID 24763279]; 2-palmitoylglycerol [PMID 37199045]; CGP 52608 [PMID 28238834]; aflatoxin B1 [PMID 27153756]; benzo[a]pyrene [PMID 27901495]; paracetamol [PMID 26690555].
OR51A2 is in a complex with RORA.